Reaction: cannabidiolate = cannabigerolate
Not balanced or not checked.

The same reaction in each source database:
- ModelSEED: CBGA = 2 H+ + Cannabidiolic acid

Names: RXN-7855.c
EC numbers: 1.3.-.-
Source identifiers: ModelSEED rxn24480
MetaNetX MNXR177018
